An enzyme

Reaction:
- 2-oxoglutarate + CoA + NAD+ = succinyl-CoA + CO2 + NADH

Reactions in KEGG:
- 2-Oxoglutarate + CoA + NAD+ <=> Succinyl-CoA + CO2 + NADH + H+ (R08549)

Substrates:
- 2-oxoglutarate; CoA; NAD+

Products:
- succinyl-CoA; CO2; NADH

This enzyme is 2-oxoglutarate dehydrogenase system.
EC 1.2.1.105
Class: Oxidoreductases > Acting on the aldehyde or oxo group of donors > With NAD+ or NADP+ as acceptor
Systematic name: 2-oxoglutarate:NAD+ 2-oxidoreductase (CoA-succinylating)
Also called: 2-oxoglutarate dehydrogenase complex

Comment:
- The 2-oxoglutarate dehydrogenase system is a large enzyme complex that belongs to the 2-oxoacid dehydrogenase system family, which also includes EC 1.2.1.25, branched-chain alpha-keto acid dehydrogenase system, EC 1.2.1.104, pyruvate dehydrogenase system, EC 1.4.1.27, glycine cleavage system, and EC 2.3.1.190, acetoin dehydrogenase system. With the exception of the glycine cleavage system, which contains 4 components, the 2-oxoacid dehydrogenase systems share a common structure, consisting of three main components, namely a 2-oxoacid dehydrogenase (E1), a dihydrolipoamide acyltransferase (E2), and a dihydrolipoamide dehydrogenase (E3). This enzyme system converts 2-oxoglutarate to succinyl-CoA and produces NADH and CO2 in a complicated series of irreversible reactions. The reaction catalysed by this system is the sum of three activities: EC 1.2.4.2, oxoglutarate dehydrogenase (succinyl-transferring) (E1), EC 2.3.1.61, dihydrolipoyllysine-residue succinyltransferase (E2) and EC 1.8.1.4, dihydrolipoyl dehydrogenase (E3).

History:
- EC 1.2.1.105 created 2020

References:
- Robien MA et al. Three-dimensional solution structure of the E3-binding domain of the dihydrolipoamide succinyltransferase core from the 2-oxoglutarate dehydrogenase multienzyme complex of Escherichia coli. Biochemistry 31:3463-71 (1992) PMID:1554728
- Knapp JE et al. Crystal structure of the truncated cubic core component of the Escherichia coli 2-oxoglutarate dehydrogenase multienzyme complex. J Mol Biol 280:655-68 (1998) PMID:9677295
- Reed LJ. A trail of research from lipoic acid to alpha-keto acid dehydrogenase complexes. J Biol Chem 276:38329-36 (2001) PMID:11477096
- Murphy GE and Jensen GJ. Electron cryotomography of the E. coli pyruvate and 2-oxoglutarate dehydrogenase complexes. Structure 13:1765-73 (2005) PMID:16338405
- Frank RA et al. Crystal structure of the E1 component of the Escherichia coli 2-oxoglutarate dehydrogenase multienzyme complex. J Mol Biol 368:639-51 (2007) PMID:17367808
- Bunik VI and Degtyarev D. Structure-function relationships in the 2-oxo acid dehydrogenase family: substrate-specific signatures and functional predictions for the 2-oxoglutarate dehydrogenase-like proteins. Proteins 71:874-90 (2008) PMID:18004749
- Shim da J et al. Assignment of function to histidines 260 and 298 by engineering the E1 component of the Escherichia coli 2-oxoglutarate dehydrogenase complex; substitutions that lead to acceptance of substrates lacking the 5-carboxyl group. Biochemistry 50:7705-9 (2011) PMID:21809826
